Protein: RCC1 (regulator of chromosome condensation 1)
Species: Homo sapiens
Database: PhosphoSitePlus regulatory sites
Protein type: Cell cycle regulation; GEF; GEF, Ras
UniProt: P18754

Modified sites with a known effect (5):
- S11 phosphorylation: KRIAKRRsPPADAIP | function: molecular association, regulation; intracellular localization | process: cell cycle regulation; cytoskeletal reorganization; cell growth, altered | protein binding: KPNA4 (disrupted) | PMID 15203004; 17855385; 18568422; 34356619
- S20 phosphorylation: PADAIPKsKKVKVSH | function: molecular association, regulation | protein binding: KPNA4 (disrupted) | PMID 18568422
- S26 phosphorylation: KSKKVKVsHRSHSTE | function: molecular association, regulation | protein binding: KPNA4 (disrupted) | PMID 18568422
- S29 phosphorylation: KVKVSHRsHSTEPGL | function: molecular association, regulation | protein binding: KPNA4 (disrupted) | PMID 18568422
- T32 phosphorylation: VSHRSHStEPGLVLT | function: molecular association, regulation | protein binding: KPNA4 (disrupted) | PMID 18568422
